Reaction: NADP+ + 3alpha,11beta,21-Trihydroxy-20-oxo-5beta-pregnan-18-al <-> H+ + NADPH + 11beta,21-Dihydroxy-3,20-oxo-5beta-pregnan-18-al (SABIO-RK)